Regulon: BglR regulon
Organism: Listeria welshimeri serovar 6b str. SLCC5334
Source: RegPrecise 3
Regulator type: Transcription factor
Regulation mode: repressor
Size: 6 genes in 2 operons
Method: comparative genomics reconstruction; positions are relative to the first gene's start codon
Biological process: Beta-glucosides utilization
Effector: Beta-glucoside
Regulator family: LacI
Regulator locus tag: lwe1744
Regulog: BglR - Listeriaceae

Regulated operons:
- bglX-cbpA-bglR. Site: TCATAGAAACGTTTCGACAA at -290 (score 6.7). Genes: bglX (lwe1746): Beta-glucosidase (EC 3.2.1.21); cbpA (lwe1745): Cellobiose phosphorylase (EC 2.4.1.-); bglR (lwe1744): Transcriptional regulator for beta-glucoside utilization, LacI family.
- bglA-bglB-bglC. Site: TTGTCGAAACGTTTCTATGA at -160 (score 6.7). Genes: bglA (lwe1747): Predicted beta-glucoside ABC transport system, sugar-binding protein; bglB (lwe1748): Predicted beta-glucoside ABC transport system, permease protein 1; bglC (lwe1749): Predicted beta-glucoside ABC transport system, permease protein 2.
